tripeptidyl peptidase 2
Class: enzyme
Family: S8: Subtilisin
Genes: human TPP2; mouse Tpp2; rat Tpp2

Ligands:
- example 8 [WO1999033801A1] (inhibitor, inhibition; pKi 9.4; human)
- peptide 4 [PMID: 18294843] (inhibitor, inhibition; pKi 7.7; human; PMID 18294843)